ALDH18A1: innate immunity interactions
Curated in InnateDB. Organism: Homo sapiens.

ADRB2 interacts with ALDH18A1 (physical association). coimmunoprecipitation, epithelial cell, embryonic kidney cell line, PMID 23798571; affinity chromatography technology, PMID 23798571